# glioblastoma multiforme

Organism: Homo sapiens
Source: PhosphoSitePlus disease-associated sites

Proteins with increased modification (7):
- AGAP2 (ArfGAP with GTPase domain, ankyrin repeat and PH domain 2): S279-p increased; PMID 18487454
- CDC25A (cell division cycle 25A): Y59-p increased (High Cdc25A pY59 levels indicate poor prognosis.); PMID 27485204
- EGFR (epidermal growth factor receptor): Y1016-p increased; PMID 17575160
- EPHA2 (EPH receptor A2): S897-p increased (high levels in grade IV astrocytomas (GBM)); PMID 19573808
- H3C1 (H3 clustered histone 1): T6-p increased (poor prognosis and overall survival); S10-p increased (poor prognosis and overall survival); Y41-p increased (poor prognosis and overall survival); PMID 25553095
- PTEN (phosphatase and tensin homolog): Y240-p increased (shortened survival); PMID 22891331
- TNK2 (tyrosine kinase non receptor 2): Y635-p increased; PMID 25257795

Proteins with decreased modification (1):
- CTNNA1 (catenin alpha 1): S641-p decreased; PMID 19941816
